Text mining of the figure suggests these Homo sapiens genes: TGFB1, TGFB2, TGFB3, ADRA1D, COL6A1, COL6A2, COL6A3, COL6A5, COL6A6, COL7A1, COL8A1, COL8A2, COL9A1, COL9A2, COL9A3, COL10A1, COL11A1, COL11A2, COL12A1, COL13A1, COL14A1, COL15A1, COL16A1, COL17A1, COL18A1, COL19A1, COL20A1, COL21A1, COL22A1, COL23A1, COL24A1, COL25A1, COL26A1, COL27A1, COL28A1, COL1A1, COL1A2, COL4A1, COL4A2, COL4A3, COL4A4, COL4A5, COL4A6, COL5A1, COL5A2, COL5A3, ACTA1, ACTA2, ACTB, ACTC1, ACTG1, ACTG2, GPR162, ICAM1, ICAM2, ICAM3, ICAM4, ICAM5, TNFRSF12A, NTRK1, IL13, APC, TFDP2, PTGDR2, CSF1, IL3, IL5, IL1A, CSF2, IL4, TNF, SERPINE2, MAML3, NRP1, NELL1, TRBV20OR9-2, TRA, TRB, TRD, TRG, PTGDS, HPGDS, PPBP, TCN2

Caption: Scheme summarizing the involvement of human Tc2 cells in PGD2 autocrine production and tissue remodeling mediated by PGD2/DP2 axis. Activation of DP2 by PGD2 causes multiple gene upregulations, including proinflammatory cytokines (IL-3/4/5/13, GM-CSF, and M-CSF), adhesion molecules (ICAM and PECAM) and protissue remodeling proteins (IL-1α, Fn14, TrkA, NRP1, GDN, and TNF-α). These protissue remodeling proteins can enhance fibroblast proliferation and activation that also produce protissue remodeling proteins (TGF-β, vimentin, collagen I α1, and actin α2), leading to myofibroblast differentiation. Activation of DP2 also activates PGD2synthesis pathway in Tc2 cells, leading to IgE-independent PGD2 autocrine production, which in turn further activate DP2. Fevipiprant, competitive binding to DP2, attenuates both PGD2 autocrine and protissue remodeling roles in Tc2 cells. AA, arachidonic acid; GDN, glia-derived nexin; PGH2, PG H2.
Paper: The Roles of Type 2 Cytotoxic T Cells in Inflammation, Tissue Remodeling, and Prostaglandin (PG) D2 Production Are Attenuated by PGD2 Receptor 2 Antagonism. Wentao Chen, et al. J Immunol. 2021 Jun 1;206(11):2714-2724. PMC7610864, F7
Pathway figure: Roles of Type 2 Cytotoxic T Cells in Inflammation, Tissue Remodeling, and Prostaglandin (PG) D2 Production Are Attenuated by PGD2 Receptor 2 Antagonism
